L-Glutamate (cpd00023) in ModelSEED biochemistry (part 1 of 2)

formula C5H8NO4, charge -1, mass 146.0; SMILES [NH3+][C@@H](CCC(=O)[O-])C(=O)[O-]; InChIKey WHUUTDBJXJRKMK-VKHMYHEASA-M

Synonyms: (2S)-2-ammoniopentanedioate; 1-amino-propane-1,3-dicarboxylic acid; 2-aminopentanedioic acid; E; GLU; Glutamate; Glutaminic acid; L-Glutamic acid

KEGG C00025; MetaCyc GLT; ChEBI 29985; BiGG glu__L

Formed in:
- H2O + NAD + L-Glutamate5-semialdehyde => NADH + L-Glutamate + 2 H+ (rxn00183, EC 1.2.1.88, 1.5.1.12)
- 2 H2O + ATP + 5-Oxoproline <=> ADP + Phosphate + L-Glutamate + H+ (rxn00186, EC 3.5.2.9)
- H2O + 2 H+ + N-Carbamyl-L-glutamate => CO2 + NH3 + L-Glutamate (rxn00188, EC 3.5.1.87)
- H2O + L-Glutamine => NH3 + L-Glutamate (rxn00189, EC 3.5.1.2, 3.5.1.38)
- H2O + ATP + L-Glutamine + Deamido-NAD <=> NAD + PPi + AMP + L-Glutamate + H+ (rxn00190, EC 6.3.5.1)
- 2-Oxoglutarate + L-Alanine <=> Pyruvate + L-Glutamate (rxn00191, EC 2.6.1.2)
- L-threo-3-Methylaspartate <=> L-Glutamate (rxn00195, EC 5.4.99.1)
- 2-Oxoglutarate + L-Aspartate <=> L-Glutamate + Oxaloacetate (rxn00260, EC 2.6.1.1)
- 2-Oxoglutarate + Glycine <=> L-Glutamate + Glyoxalate (rxn00275, EC 2.6.1.4, 2.6.1.44)
- H2O + N-Succinyl-L-glutamate <=> L-Glutamate + Succinate (rxn00291, EC 3.5.1.96)
- 2-Oxoglutarate + L-Lysine <=> L-Glutamate + Allysine (rxn00317, EC 2.6.1.36)
- H2O + GSH <=> L-Glutamate + Cys-Gly (rxn00350, EC 2.3.2.2, 3.4.19.13)
- H2O + N-Formyl-L-glutamate => L-Glutamate + Formate (rxn00375, EC 3.5.1.68)
- H2O + ATP + L-Glutamine + UTP <=> ADP + Phosphate + L-Glutamate + CTP + 2 H+ (rxn00412, EC 6.3.4.2)
- H2O + 2 ATP + L-Glutamine + H2CO3 <=> 2 ADP + Phosphate + L-Glutamate + 2 H+ + Carbamoylphosphate (rxn00414, EC 6.3.5.5)
- H2O + ATP + L-Aspartate + L-Glutamine <=> PPi + AMP + L-Glutamate + H+ + L-Asparagine (rxn00416, EC 6.3.5.4)
- 2-Oxoglutarate + Ornithine <=> L-Glutamate + L-Glutamate5-semialdehyde (rxn00467, EC 2.6.1.13)
- 2-Oxoglutarate + Ornithine <=> H2O + L-Glutamate + H+ + 3,4-Dihydro-2H-Pyrrole-2-carboxylate (rxn00468, EC 2.6.1.13, 2.6.1.68)
- 2-Oxoglutarate + L-Tryptophan <=> L-Glutamate + Indolepyruvate (rxn00483, EC 2.6.1.27)
- 2-Oxoglutarate + L-Phenylalanine <=> L-Glutamate + Phenylpyruvate (rxn00493, EC 2.6.1.1, 2.6.1.5)
- 2 H2O + NAD + 1-Pyrroline-5-carboxylate => NADH + L-Glutamate + H+ (rxn00503, EC 1.5.1.12)
- 2 H2O + NADP + 1-Pyrroline-5-carboxylate => NADPH + L-Glutamate + H+ (rxn00504, EC 1.5.1.12)
- 2-Oxoglutarate + L-Tyrosine <=> L-Glutamate + p-hydroxyphenylpyruvate (rxn00527, EC 2.6.1.1, 2.6.1.5)
- L-Glutamine + D-fructose-6-phosphate <=> L-Glutamate + D-Glucosamine phosphate (rxn00555, EC 2.6.1.16)
- 2-Oxoglutarate + L-Cysteine <=> L-Glutamate + Mercaptopyruvate (rxn00647, EC 2.6.1.1, 2.6.1.3)
- 2-Oxoglutarate + beta-Alanine <=> L-Glutamate + 3-Oxopropanoate (rxn00657, EC 2.6.1.19, 2.6.1.55)
- L-Glutamine + Chorismate => Pyruvate + L-Glutamate + H+ + Anthranilate (rxn00727, EC 4.1.3.27)
- H2O + L-Glutamine + PRPP => PPi + L-Glutamate + 5-Phosphoribosylamine (rxn00790, EC 2.4.2.14)
- 2-Oxoglutarate + L-Leucine <=> L-Glutamate + 4MOP (rxn00806, EC 2.6.1.42, 2.6.1.6)
- 2-Oxoglutarate + Putrescine <=> L-Glutamate + 4-Aminobutanal (rxn00856, EC 2.6.1.29, 2.6.1.82)
- 2-Oxoglutarate + L-Histidine <=> L-Glutamate + Imidazole pyruvate (rxn00862, EC 2.6.1.38)
- 2-Oxoglutarate + L-Valine <=> L-Glutamate + 3-Methyl-2-oxobutanoate (rxn00903, EC 2.6.1.42, 2.6.1.6)
- H2O + ATP + L-Glutamine + XMP => PPi + AMP + L-Glutamate + 2 H+ + GMP (rxn00917, EC 6.3.5.2)
- 2-Oxoglutarate + GABA <=> L-Glutamate + 4-Oxobutanoate (rxn01204, EC 2.6.1.19)
- 2-Oxoglutarate + Taurine <=> L-Glutamate + Sulfoacetaldehyde (rxn01233, EC 2.6.1.55)
- L-Glutamine + Chorismate <=> L-Glutamate + ADC (rxn01257, EC 2.6.1.85)
- 2 H2O + H+ + 4-Amino-4-cyanobutanoic acid <=> NH3 + L-Glutamate (rxn01377, EC 3.5.5.1)
- 2-Oxoglutarate + L-2-Aminoadipate <=> L-Glutamate + 2-Oxoadipate (rxn01423, EC 2.6.1.39)
- 2-Oxoglutarate + L-Kynurenine <=> L-Glutamate + 4-(2-Aminophenyl)-2,4-dioxobutanoate (rxn01435, EC 2.6.1.7)
- 2-Oxoglutarate + D-3-Amino-isobutanoate <=> L-Glutamate + 3-Oxo-2-methylpropanoate (rxn01481, EC 2.6.1.40)
- 2-Oxoglutarate + L-Dopa <=> L-Glutamate + 3-(3,4-Dihydroxyphenyl)pyruvate (rxn01496, EC 2.6.1.49)
- 2-Oxoglutarate + L-Isoleucine <=> L-Glutamate + 3MOP (rxn01575, EC 2.6.1.42)
- 2-Oxoglutarate + 5-Aminopentanoate <=> L-Glutamate + 5-Oxopentanoate (rxn01631, EC 2.6.1.48)
- 2-Oxoglutarate + N-Acetylornithine <=> L-Glutamate + 2-Acetamido-5-oxopentanoate (rxn01637, EC 2.6.1.11)
- H2O + NAD + Saccharopine <=> NADH + L-Glutamate + H+ + Allysine (rxn01662, EC 1.5.1.9)
- H2O + NADP + Saccharopine <=> NADPH + L-Glutamate + H+ + Allysine (rxn01663, EC 1.5.1.10)
- 2-Oxoglutarate + L-Cysteate <=> L-Glutamate + 3-Sulfopyruvate (rxn01757, EC 2.6.1.1)
- 2-Oxoglutarate + 3-Sulfinoalanine <=> L-Glutamate + 3-Sulfinopyruvate (rxn01906, EC 2.6.1.1)
- 2-Oxoglutarate + 5-Hydroxy-L-tryptophan <=> L-Glutamate + 5-Hydroxyindolepyruvate (rxn01947, EC 2.6.1.27)
- CoA + 2-Oxoglutarate + H+ + dTDP-4-acetamido-4,6-dideoxy-D-glucose <=> Acetyl-CoA + L-Glutamate + dTDP-4-oxo-6-deoxy-D-glucose (rxn01998, EC 2.6.1.33)
- 2-Oxoglutarate + dTDP-4-amino-4,6-dideoxy-D-glucose <=> L-Glutamate + dTDP-4-oxo-6-deoxy-D-glucose (rxn01999, EC 2.6.1.33)
- H2O + L-Theanine <=> L-Glutamate + Ethylamine (rxn02097, EC 3.5.1.65)
- 2-Oxoglutarate + L-Norleucine <=> L-Glutamate + 2-Oxohexanoate (rxn02188, EC 2.6.1.67)
- 2-Oxoglutarate + Aromatic amino acid <=> L-Glutamate + Aromatic oxo acid (rxn02236, EC 2.6.1.57)
- 2-Oxoglutarate + L-Diiodotyrosine <=> L-Glutamate + 3,5-Diiodo-4-hydroxyphenylpyruvate (rxn02294, EC 2.6.1.24)
- 2-Oxoglutarate + L-histidinol-phosphate <=> L-Glutamate + imidazole acetol-phosphate (rxn02320, EC 2.6.1.9)
- 2-Oxoglutarate + Ornithine <=> L-Glutamate + 2-Oxo-5-aminovalerate (rxn02325, EC 2.6.1.8)
- 2-Oxoglutarate + 4-Hydroxy-L-glutamate <=> L-Glutamate + 4-Hydroxy-2-oxoglutarate (rxn02339, EC 2.6.1.23)
- H2O + Leukotriene C4 <=> L-Glutamate + LTD4 (rxn02727, EC 2.3.2.2, 3.4.19.14)
- 2-Oxoglutarate + T3 <=> L-Glutamate + 3,5,3'-Triiodothyropyruvate (rxn02778, EC 2.6.1.26)
- 2-Oxoglutarate + 6-Acetamido-3-aminohexanoate <=> L-Glutamate + 6-Acetamido-3-oxohexanoate (rxn02829, EC 2.6.1.65)
- 2-Oxoglutarate + N6-Acetyl-L-lysine <=> L-Glutamate + 2-Oxo-6-acetamidocaproate (rxn02830, EC 2.6.1.-, 2.6.1.65)
- 2-Oxoglutarate + 3-Hydroxy-L-kynurenine <=> L-Glutamate + 4-(2-Amino-3-hydroxyphenyl)-2,4-dioxobutanoate (rxn02912, EC 2.6.1.7)
- 2-Oxoglutarate + phosphoserine <=> L-Glutamate + 3-Phosphonooxypyruvate (rxn02914, EC 2.6.1.52)
- 2-Oxoglutarate + L-3-Amino-isobutyrate <=> L-Glutamate + 3-Oxo-2-methylpropanoate (rxn02926, EC 2.6.1.22)
- 2-Oxoglutarate + N2-Succinyl-L-ornithine <=> L-Glutamate + N-Succinyl-L-glutamate 5-semialdehyde (rxn02944, EC 2.6.1.13, 2.6.1.81)
- 2-Oxoglutarate + D-4-Hydroxyphenylglycine <=> L-Glutamate + 4-Hydroxybenzoylformate (rxn02956, EC 2.6.1.72)
- 2-Oxoglutarate + L-threo-3-Methylaspartate <=> L-Glutamate + Methyloxaloacetate (rxn02976)
- 2-Oxoglutarate + S-(4-Bromophenyl)-L-cysteine <=> L-Glutamate + S-(4-Bromophenyl)-mercaptopyruvate (rxn03013, EC 2.6.1.75)
- 2-Oxoglutarate + dTDP-4-amino-4,6-dideoxy-D-galactose <=> L-Glutamate + dTDP-4-oxo-6-deoxy-D-glucose (rxn03066, EC 2.6.1.-, 2.6.1.33)
- H2O + ATP + L-Glutamine + N-Formyl-GAR => ADP + Phosphate + L-Glutamate + H+ + 5'-Phosphoribosylformylglycinamidine (rxn03084, EC 6.3.5.3)
- 2-Oxoglutarate + N-acetyl-LL-2,6-diaminopimelate <=> L-Glutamate + L-2-Acetamido-6-oxopimelate (rxn03086, EC 2.6.1.-)
- 2-Oxoglutarate + N-Succinyl-L-2,6-diaminopimelate <=> L-Glutamate + N-Succinyl-L-2-amino-6-oxopimelate (rxn03087, EC 2.6.1.17)
- 2-Oxoglutarate + UDP-2-acetamido-4-amino-2,4,6-trideoxyglucose <=> L-Glutamate + UDP-2-acetamido-4-dehydro-2,6-dideoxyglucose (rxn03122, EC 2.6.1.34, 2.6.1.91)
- L-Glutamine + phosphoribulosylformimino-AICAR-phosphate => L-Glutamate + D-erythro-imidazol-glycerol-phosphate + AICAR (rxn03135, EC 2.4.2.-, 4.1.3.-)
- 2-Oxoglutarate + 4-(Phosphonooxy)-threonine <=> L-Glutamate + 2-Oxo-3-hydroxy-4-phosphobutanoate (rxn03445, EC 2.6.1.52)
- 4 H2O + 4 ATP + 4 L-Glutamine + Adenosyl cobyrinate diamide => 4 ADP + 4 Phosphate + 4 L-Glutamate + 6 H+ + Adenosylcobyric acid (rxn03540, EC 6.3.5.10)
- 2-Oxoglutarate + Epsilcapramine <=> L-Glutamate + 6-Oxohexanoate (rxn03797, EC 2.6.1.-, 2.6.1.af)
- 2-Oxoglutarate + Pretyrosine <=> L-Glutamate + Prephenate (rxn05036, EC 2.6.1.79)
- H2O + gamma-Glutamyl-GABA => L-Glutamate + GABA (rxn05128, EC 3.5.1.94)
- L-Glutamine + Glyceraldehyde3-phosphate + D-Ribulose5-phosphate => 3 H2O + Phosphate + Pyridoxal phosphate + L-Glutamate + H+ (rxn05144)
- H2O [inside] + ATP [inside] + L-Glutamate [outside] => ADP [inside] + Phosphate [inside] + L-Glutamate [inside] + H+ [inside] (rxn05146, EC 3.6.3.21)
- L-Glutamate [outside] + H+ [outside] <=> L-Glutamate [inside] + H+ [inside] (rxn05297)
- L-Glutamate [outside] + Na+ [outside] <=> L-Glutamate [inside] + Na+ [inside] (rxn05298)
- H2O + N-Methyl-L-glutamate + A <=> L-Glutamate + Formaldehyde + AH2 (rxn05869, EC 1.5.99.5)
- H2O + N-Long-chain-fatty-acyl-L-glutamate <=> L-Glutamate + Long-chain carboxylate (rxn06083, EC 3.5.1.55)
- H2O + R-S-Glutathione <=> L-Glutamate + H+ + R-S-Alanylglycine (rxn06528, EC 2.3.2.2)
- ADP + Phosphate => ATP + L-Glutamate (rxn06627, EC 6.3.2.17)
- 2 H2O + 2 ATP + 2 L-Glutamine + Hydrogenobyrinate <=> 2 ADP + 2 Phosphate + 2 L-Glutamate + 2 H+ + Hydrogenobyrinate diamide (rxn06887, EC 6.3.5.9)
- 2 H2O + 2 ATP + 2 L-Glutamine + Cobyrinate <=> 2 ADP + 2 Phosphate + 2 L-Glutamate + 2 H+ + Cob(II)yrinate diamide (rxn06979, EC 6.3.5.11)
- 2-Oxoglutarate + alpha,omega-Diamine <=> L-Glutamate + omega-Aminoaldehyde (rxn07225, EC 2.6.1.29)
- 2-Oxoglutarate + LL-2,6-Diaminopimelate => H2O + L-Glutamate + H+ + tetrahydrodipicolinate (rxn07441, EC 2.6.1.83)
- L-Glutamate [outside] + GABA [inside] <=> L-Glutamate [inside] + GABA [outside] (rxn08628)
- L-Glutamate [inside] <=> L-Glutamate [outside] (rxn08633)
- H2O + L-alanine-L-glutamate <=> L-Glutamate + L-Alanine (rxn08775, EC 3.4.13.18)
- H2O + NADP + L-Glutamate5-semialdehyde => NADPH + L-Glutamate + 2 H+ (rxn09487)
- L-Glutamate [inside] + hydroxide ion [outside] <=> L-Glutamate [outside] + hydroxide ion [inside] (rxn09750)
- L-Glutamate [outside] + L-Aspartate [inside] <=> L-Glutamate [inside] + L-Aspartate [outside] (rxn09865)
- H2O + 2 ATP + 2 L-Glutamine + Cobyrinate <=> 2 ADP + PPi + 2 L-Glutamate + H+ + Cob(II)yrinate diamide (rxn10483)
- 2 H2O + 2 ATP + 2 L-Glutamine + Ni2+ + Precorrin 2 <=> 2 ADP + 2 Phosphate + 2 L-Glutamate + 5 H+ + coenzyme F390 precursor 1 (rxn10508)
- H2O + ATP + L-Glutamine + Glu-tRNA(Gln) <=> ADP + Phosphate + L-Glutamate + H+ + Gln-tRNA(Gln) (rxn10534, EC 6.3.5.7)
- 2-Oxoglutarate + L-Glutamine + coenzyme ferredoxin 420-2 (reduced) <=> 2 L-Glutamate + coenzyme ferredoxin 420-2 (oxidized) (rxn10535)
- L-Glutamine + 2 H+ + 4-methylthio 2-oxobutyrate <=> L-Glutamate + L-Methionine (rxn10944)
- H2O + 2 ATP + CO2 + L-Glutamine => 2 ADP + Phosphate + L-Glutamate + Carbamoylphosphate (rxn11026)
- L-Glutamate [outside] + H+ [outside] + Na+ [outside] <=> L-Glutamate [inside] + H+ [inside] + Na+ [inside] (rxn11102)
- ATP + L-Aspartate + L-Glutamine => PPi + AMP + L-Glutamate + L-Asparagine (rxn11214)
- L-Glutamine + Chorismate => Pyruvate + L-Glutamate + H+ + ABEE (rxn11258)
- 2-Oxoglutarate + L-Valine <=> L-Glutamate + M_2_Keto_isovalerate (rxn11388)
- H2O + 2 ATP + 2 L-Glutamine + Hydrogenobyrinate <=> 2 ADP + PPi + 2 L-Glutamate + H+ + Hydrogenobyrinate diamide (rxn11544)
- H2O + ATP + L-Glutamine + 6-Thioxanthine 5'-monophosphate => PPi + AMP + L-Glutamate + 2 H+ + 6-Thioguanosine monophosphate (rxn11772, EC 6.3.5.2)
- 2-Oxoglutarate + D-Lysine <=> L-Glutamate + 2-Oxo-6-aminocaproate (rxn11943, EC 2.6.1.21)
- H2O + R-S-Glutathione <=> L-Glutamate + R-S-Cysteinylglycine (rxn11997, EC 2.3.2.2)
- L-Glutamate [outside] + H+ [third compartment] <=> L-Glutamate [inside] + H+ [inside] (rxn12370)
- H2O + gly-glu-L <=> L-Glutamate + Glycine (rxn12634)
- H2O + ala-L-glu-L <=> L-Glutamate + L-Alanine (rxn12640)
- H2O + ATP + L-Glutamine + L-Glutamyl-tRNA-Glu <=> ADP + Phosphate + L-Glutamate + H+ + Gln-tRNA(Gln) (rxn12662)
- 2-Oxoglutarate + Cadaverine <=> H2O + L-Glutamate + Piperideine (rxn12741)
- 2 H2O + 2 ATP + CO2 + L-Glutamine <=> 2 ADP + Phosphate + L-Glutamate + 3 H+ + Carbamoylphosphate (rxn12881)
- L-Glutamine + 5-[(5-phospho-1-deoxy-D-ribulos-1-ylamino)methylideneamino]-1-(5-phospho-D-ribosyl)imidazole-4-carboxamide <=> L-Glutamate + H+ + D-erythro-imidazol-glycerol-phosphate + AICAR (rxn12993)
- H2O [outside] + L-Glutamate [inside] <=> H2O [inside] + L-Glutamate [outside] (rxn13120)
- 2-Oxoglutarate + delta-aminovalerate <=> L-Glutamate + 2 H+ + 5-Oxopentanoate (rxn13789)
- L-Glutamine + Chorismate <=> L-Glutamate + 2-amino-2-deoxyisochorismic acid (rxn13801, EC 2.6.1.86)
- H2O + ATP + L-Glutamine + phenazine-1-carboxylic acid <=> PPi + AMP + L-Glutamate + H+ + phenazine-1-carboxamide (rxn13890)
- H2O + ATP + L-Glutamine + Undecaprenyl-diphospho-N-acetylmuramoyl-(N-acetylglucosamine)-L-alanyl-gamma-D-glutamyl-L-lysyl-D-alanyl-D-alanine <=> ADP + Phosphate + L-Glutamate + H+ + Undecaprenyl-diphospho-N-acetylmuramoyl-(N-acetylglucosamine)-L-alanyl-D-isoglutaminyl-L-lysyl-D-alanyl-D-alanine (rxn14368, EC 6.3.5.-)
- 2-Oxoglutarate + Ornithine <=> H2O + L-Glutamate + H+ + 1-Pyrroline-5-carboxylate (rxn15055, EC 2.6.1.13)
- L-Glutamine + beta-D-Fructose 6-phosphate <=> L-Glutamate + D-Glucosamine phosphate (rxn15064, EC 2.6.1.16)
- 2-Oxoglutarate + D-Ornithine <=> L-Glutamate + 2-Oxo-5-aminovalerate (rxn15394, EC 2.6.1.8)
- 2-Oxoglutarate + L-erythro-4-Hydroxyglutamate <=> L-Glutamate + D-4-Hydroxy-2-oxoglutarate (rxn15507, EC 2.6.1.1, 2.6.1.23)
- H2O + ATP + L-Glutamine + Malonyl-CoA <=> PPi + AMP + L-Glutamate + H+ + Malonamoyl-CoA (rxn16057, EC 6.3.5.-, 6.3.5.M2)
- H2O + O2 + Saccharopine => L-Glutamate + H2O2 + Allysine (rxn16337, EC 1.5.3.18)
- H2O + ATP + L-Glutamine + Cobyrinate <=> ADP + Phosphate + L-Glutamate + H+ + Cobyrinate c-monamide (rxn16440, EC 6.3.5.11)
- H2O + ATP + L-Glutamine + Cobyrinate c-monamide <=> ADP + Phosphate + L-Glutamate + 2 H+ + Cob(II)yrinate diamide (rxn16441, EC 6.3.5.11)
- 2-Oxoglutarate + dTDP-3-amino-3,6-dideoxy-alpha-D-galactopyranose <=> L-Glutamate + dTDP-3-dehydro-6-deoxy-alpha-D-galactopyranose (rxn16665, EC 2.6.1.90)
- 2-Oxoglutarate + UDP-4-amino-4,6-dideoxy-N-acetyl-beta-L-altrosamine <=> L-Glutamate + UDP-2-acetamido-2,6-dideoxy-beta-L-arabino-hexos-4-ulose (rxn16666, EC 2.6.1.92)
- 2-Oxoglutarate + Aromatic-Amino-Acids <=> L-Glutamate + Aromatic-Oxoacids (rxn17654, EC 2.6.1.57)
- 2-Oxoglutarate + CPD-14020 <=> L-Glutamate + DTDP-4-DEHYDRO-6-DEOXY-D-GALACTOSE (rxn17655, EC 2.6.1.59)
- 2-Oxoglutarate + Kynurenine <=> L-Glutamate + 4-(2-Aminophenyl)-2,4-dioxobutanoate (rxn17658, EC 2.6.1.7)
- 2-Oxoglutarate + D-4-hydroxyphenylglycine <=> L-Glutamate + 4-Hydroxybenzoylformate (rxn17659, EC 2.6.1.72)
- 2-Oxoglutarate + Putrescine <=> H2O + L-Glutamate + H+ + 1-Pyrroline (rxn17660, EC 2.6.1.82)
- H2O + L-Glutamyl-Peptides <=> L-Glutamate + 2 H+ + Peptides (rxn18037, EC 3.4.11.7)
- H2O + Glu-Glu => 2 L-Glutamate (rxn18043, EC 3.4.13.7)
- H2O + gly-glu => L-Glutamate + Glycine (rxn18045, EC 3.4.13.18)
- H2O => L-Glutamate (rxn18071, EC 3.4.19.9)
- Protein-gamma-glutamates <=> L-Glutamate + Peptides (rxn18077, EC 3.4.19.9)
- H2O + CPD-198 <=> L-Glutamate + Long-Chain-Carboxylates (rxn18163, EC 3.5.1.55)
- 2-Oxoglutarate + L-erythro-4-Hydroxyglutamate <=> L-Glutamate + 4-Hydroxy-2-oxoglutarate (rxn18921, EC 2.6.1.23)
- H2O + ATP + L-Glutamine + L-aspartyl-tRNAAsn <=> ADP + Phosphate + L-Glutamate + 2 H+ + Charged-ASN-tRNAs (rxn19013, EC 6.3.5.-, 6.3.5.6)
- H2O + ATP + L-Glutamine + L-glutamyl-tRNAGln <=> ADP + Phosphate + L-Glutamate + H+ + Charged-GLN-tRNAs (rxn19014, EC 6.3.5.7)
- 2-Oxoglutarate + N6-acetyl-L-lysine <=> L-Glutamate + 2-Oxo-6-acetamidocaproate (rxn19024, EC 2.6.1.-)
- 2-Oxoglutarate + Aliphatic-Alpha-Omega-Diamines <=> L-Glutamate + Aliphatic-Omega-Amino-Aldehydes (rxn19473, EC 2.6.1.29)
- H2O + N-Methyl-L-glutamate + Acceptor <=> L-Glutamate + Formaldehyde + Donor-H2 (rxn20200, EC 1.5.99.5)
- H2O + N-formyl-L-glutamate => L-Glutamate + Formate (rxn20235, EC 3.5.1.68)
- 2-Oxoglutarate + 3-Hydroxykynurenine <=> L-Glutamate + 4-(2-Amino-3-hydroxyphenyl)-2,4-dioxobutanoate (rxn21079, EC 2.6.1.7)
- 2-Oxoglutarate + 3-Aminopropanesulfonate <=> L-Glutamate + 3-sulfopropaldehyde (rxn21136, EC 2.6.1.-)
- 2-Oxoglutarate + 3-O-methyldopa <=> L-Glutamate + 3-methoxy-4-hydroxyphenylpyruvate (rxn21169)
- L-Glutamine + ribose-5-phosphate + Glyceraldehyde3-phosphate => 3 H2O + Phosphate + Pyridoxal phosphate + L-Glutamate + H+ (rxn21635, EC 4.3.3.6)
- H2O + S-[(Z)-Phenylacetohydroximoyl]-L-glutathione <=> L-Glutamate + N-[(S-(Z)-phenylacetohydroximoyl)-L-cysteinyl]glycine (rxn21817)
- H2O + indole-3-acetohydroximoyl-glutathione <=> L-Glutamate + indole-3-acetohydroximoyl-cysteinylglycine (rxn21818)
- H2O + 4-methylthiobutylhydroximoyl-glutathione <=> L-Glutamate + 4-methylthiobutylhydroximoyl-cysteinylglycine (rxn21819)
- H2O + 5-methylthiopentylhydroximoyl-glutathione <=> L-Glutamate + 5-methylthiopentylhydroximoyl-cysteinylglycine (rxn21820)
- H2O + 6-methylthiohexylhydroximoyl-glutathione <=> L-Glutamate + 6-methylthiohexylhydroximoyl-cysteinylglycine (rxn21821)
- H2O + 7-methylthioheptylhydroximoyl-glutathione <=> L-Glutamate + 7-methylthioheptylhydroximoyl-cysteinylglycine (rxn21822)
- H2O + 8-methylthiooctylhydroximoyl-glutathione <=> L-Glutamate + 8-methylthiooctylhydroximoyl-cysteinylglycine (rxn21823, EC 3.4.19.16)
- H2O + 9-methylthiononylhydroximoyl-glutathione <=> L-Glutamate + 9-methylthiononylhydroximoyl-cysteinylglycine (rxn21824)
- 2 H2O + 1-Pyrroline-5-carboxylate + NAD-P-OR-NOP <=> L-Glutamate + H+ + NADH-P-OR-NOP (rxn22005, EC 1.5.1.12)
- H2O + 2-amino-4-[(1-carboxy-2-{[cyano(1H-indol-3-yl)methyl]sulfanyl}ethyl)carbamoyl]butanoic acid => L-Glutamate + 2-amino-3-{[cyano(1H-indol-3-yl)methyl]sulfanyl}propanoic acid (rxn22035)
- H2O + L-Glutamine + tRNA-PreQ0 <=> L-Glutamate + tRNA-archaeosine (rxn22466, EC 2.6.1.-, 2.6.1.97)
- H2O + S-Substituted-Glutamyl-Cysteine <=> L-Glutamate + S-Substituted-L-Cysteines (rxn22977, EC 3.4.13.-, 3.4.13.M2)
- 2-Oxoglutarate + dTDP-3-amino-3,4,6-trideoxy-alpha-D-glucopyranose <=> L-Glutamate + dTDP-3-oxo-3,4,6-trideoxy-alpha-D-glucopyranose (rxn23168, EC 2.6.1.-, 2.6.1.106)
- 2-Oxoglutarate + dTDP-3-amino-3,6-dideoxy-alpha-D-glucopyranose <=> L-Glutamate + dTDP-3-oxo-6-deoxy-alpha-D-glucose (rxn23191, EC 2.6.1.89)
- 2-Oxoglutarate + UDP-4-amino-4,6-dideoxy-alpha-D-N-acetyl-D-glucosamine <=> L-Glutamate + UDP-2-acetamido-2,6-dideoxy-alpha-D-xylo-4-hexulose (rxn23192, EC 2.6.1.34, 2.6.1.91)
- 2-Oxoglutarate + H+ + Aminated-Amine-Donors <=> L-Glutamate + Deaminated-Amine-Donors (rxn23242, EC 2.6.1.-)
- 2-Oxoglutarate + 2'-deamino-2'-hydroxyneamine <=> L-Glutamate + 2'-deamino-2'-hydroxy-6'-oxoparomamine (rxn23406, EC 2.6.1.-, 2.6.1.94)
- 2-Oxoglutarate + Neamine <=> L-Glutamate + 6'-Dehydro-6'-oxoparomamine (rxn23419, EC 2.6.1.-, 2.6.1.93)
- 2-Oxoglutarate + Neomycin C <=> L-Glutamate + 6'''-Deamino-6'''-dehydro-6'''-oxoneomycin C (rxn23443, EC 2.6.1.-, 2.6.1.95)
- 2-Oxoglutarate + Neomycin F <=> L-Glutamate + 6'''-oxoparomomycin (rxn23472, EC 2.6.1.-)
- H2O + S-Substituted-Glutathione <=> L-Glutamate + CPD-6262 (rxn24182, EC 3.4.19.9)
- 2-Oxoglutarate + L-Arginine <=> L-Glutamate + 2-Oxo-5-guanidinopentanoate (rxn24308)
- 2-Oxoglutarate + L-beta-Leucine <=> L-Glutamate + beta-Ketoisocaproate (rxn24380)
- H2O + ATP + L-Glutamine + Sirohydrochlorin <=> ADP + Phosphate + L-Glutamate + H+ + siroamide (rxn24695, EC 6.3.5.M1)
- H2O + GALO <=> L-Glutamate + L-2-aminopropan-1-ol (rxn25249)
- 2-Oxoglutarate + 2 H+ + 4-amino-4,6-dideoxy-D-mannose => H2O + L-Glutamate + GDP-4-dehydro-D-rhamnose (rxn25263)
- H2O + IAA-Glu-N-Glc <=> L-Glutamate + IAA-N-Glc (rxn25356, EC 3.5.1.-)
- L-Glutamine + 2 H+ + UDP-3-ketoglucose <=> L-Glutamate + UDP-kanosamine (rxn25678)
- 2-Oxoglutarate + L-Serine <=> L-Glutamate + Hydroxypyruvate (rxn25799)
- H2O + 4-aminobenzoyl-glutamate <=> L-Glutamate + ABEE (rxn26090, EC 3.5.1.-)
- 2 H2O + 4-methoxy-3-indolylmethylisothiocyanate-glutathione <=> L-Glutamate + Glycine + 2-thioxo1,3-thiazolidine-4-carboxylate + 4-methoxy-3-indolylmethylamine (rxn27086)
- 2 H2O + indol-3-ylmethylisothiocyanate-glutathione <=> L-Glutamate + Glycine + 3-aminomethylindole + 2-thioxo1,3-thiazolidine-4-carboxylate (rxn27088)
- L-Glutamate [inside] + Cystine [outside] <=> L-Glutamate [outside] + Cystine [inside] (rxn27361)
- H2O + 2-Oxoglutarate + 5-Acetamidopentanoate <=> L-Glutamate + Acetate + 5-Oxopentanoate (rxn27437, EC 2.6.1.-)
- H2O + NAD-P-OR-NOP + l-delta1-pyrroline_5-carboxylate <=> L-Glutamate + H+ + NADH-P-OR-NOP (rxn28900, EC 1.5.1.12)
- L-Glutamate [outside] + 2 Na+ [outside] <=> L-Glutamate [inside] + 2 Na+ [inside] (rxn29048)
- L-Glutamate [outside] + 2 H+ [outside] <=> L-Glutamate [inside] + 2 H+ [inside] (rxn29068)
- L-Glutamate [inside] + L-Malate [outside] <=> L-Glutamate [outside] + L-Malate [inside] (rxn29243)
- 2-Oxoglutarate + Ornithine <=> L-Glutamate + L-Glutamate5-semialdehyde (rxn30091)
- H2O + gly-L-gly <=> L-Glutamate + Glycine (rxn30243)
- NAD + Saccharopine => NADH + L-Glutamate + Allysine (rxn30568, EC 1.5.1.9-)
- ATP + L-Glutamine + XMP => PPi + AMP + L-Glutamate + GMP (rxn30688)
- H2O + L-Glutamine + PRPP => PPi + L-Glutamate + 5-Phosphoribosylamine (rxn30751)
- NAD + 1-Pyrroline-5-carboxylate => NADH + L-Glutamate (rxn31050)
- NADP + 1-Pyrroline-5-carboxylate => NADPH + L-Glutamate (rxn31051)
- 2-Oxoglutarate + L-Isoleucine <=> L-Glutamate + 3-Methyl-2-oxopentanoate (rxn31232, EC 2.6.1.42)
- 10 2-Oxoglutarate + 10 L-Glutamine + 20 H+ + 7 Reducedferredoxin <=> 20 L-Glutamate + 7 Oxidizedferredoxin (rxn31383)
- L-Glutamate [outside] + L-Proline [inside] <=> L-Glutamate [inside] + L-Proline [outside] (rxn32502)
- 2-Oxoglutarate + alpha-aminoadipate <=> L-Glutamate + 2-Oxoadipate (rxn33144, EC 2.6.1.39)
- ATP + Glutamine + Aspartate => PPi + AMP + L-Glutamate + Asparagine (rxn33951, EC 6.3.5.4)
- NADPH + 2-Oxoglutarate + H+ + Glutamine => NADP + 2 L-Glutamate (rxn33967, EC 1.4.1.13)
- Chorismate + Glutamine <=> L-Glutamate + ADC (rxn33973, EC 6.3.5.8)
- H2O + 2 ATP + H2CO3 + Glutamine + Ornithine <=> 2 ADP + 2 Phosphate + L-Glutamate + 3 H+ + Citrulline (rxn33987, EC 2.1.3.3, 6.3.5.5)
- PRPP + Chorismate + Glutamine => PPi + Pyruvate + L-Glutamate + H+ + N-5-phosphoribosyl-anthranilate (rxn33991, EC 2.4.2.18, 4.1.3.27)
- Glutamine + phosphoribulosylformimino-AICAR-phosphate => H2O + L-Glutamate + imidazole acetol-phosphate + AICAR (rxn33998, EC 2.4.2.-, 4.2.1.19)
- 2 H2O + 2 ATP + CO2 + Glutamine <=> 2 ADP + Phosphate + L-Glutamate + 3 H+ + Carbamoylphosphate (rxn34026, EC 6.3.5.5)
- H2O + PRPP + Glutamine => PPi + L-Glutamate + 5-Phosphoribosylamine (rxn34051, EC 2.4.2.14)
- H2O + ATP + Glutamine + N-Formyl-GAR => ADP + Phosphate + L-Glutamate + H+ + 5'-Phosphoribosylformylglycinamidine (rxn34055, EC 6.3.5.3)
- L-Glutamate [outside] + 2-Oxoglutarate [inside] <=> L-Glutamate [inside] + 2-Oxoglutarate [outside] (rxn34086)
- L-Glutamate [inside] + Mitochindrial Hydroxide [outside] <=> L-Glutamate [outside] (rxn34102)
- L-Glutamate [inside] + H+ [inside] + Mitochindrial Aspartate [outside] <=> L-Glutamate [outside] + H+ [outside] + Aspartate [inside] (rxn34103)
- H2O + Folate => L-Glutamate + Pteroic acid (rxn35677, EC 3.4.17.11)
- H2O + N-Acetyl-L-glutamate <=> L-Glutamate + Acetate (rxn36655, EC 3.5.1.14)
- H2O + 4-hydroxy-2-nonenal-glutathione conjugate <=> L-Glutamate + 4-hydroxy-2-nonenal-[Cys-Gly] conjugate (rxn37745, EC 3.4.19.9)
- 2-Oxoglutarate + Ornithine <=> L-Glutamate + 2-Oxo-5-aminovalerate (rxn39386)
- 2-Oxoglutarate + L-3-Amino-isobutyrate <=> L-Glutamate + (S)-Methylmalonate semialdehyde (rxn39450, EC 2.6.1.22)
- H2O + THF-L-glutamate <=> L-Glutamate + Tetrahydrofolate (rxn39454)
- 2-Oxoglutarate + 3,5-Dihydroxy-phenylglycine <=> L-Glutamate + 3,5-Dihydroxyphenylglyoxylate (rxn39738, EC 2.6.1.103)
- 2-Oxoglutarate + 4-amino-4,6-dideoxy-D-mannose <=> L-Glutamate + GDP-4-dehydro-D-rhamnose (rxn40254, EC 2.6.1.102)
- H2O + NAAG <=> L-Glutamate + N-Acetyl-L-aspartate (rxn40429, EC 3.4.17.21)
- H2O + N-Acetylaspartylglutamylglutamate <=> L-Glutamate + NAAG (rxn40430)
- 2-Oxoglutarate + Kanosamine 6-phosphate <=> L-Glutamate + 3-Dehydro-D-glucose 6-phosphate (rxn40438, EC 2.6.1.104)
- H2O + CPD-198 <=> L-Glutamate + Long-Chain-Fatty-Acids (rxn40747, EC 3.5.1.55)
- H2O + S-(4-nitrobenzyl)-glutatione <=> L-Glutamate + S-(4-nitrobenzyl)-L-cysteinylglycine (rxn40832, EC 3.4.19.13)
- ADP + Phosphate + H+ => ATP + L-Glutamate + Histamine (rxn40941, EC 6.3.2.18)
- H2O + ATP + L-Glutamine + Cobyrinate <=> ADP + Phosphate + L-Glutamate + 2 H+ + cob(II)yrinate c-monoamide (rxn41032)
- 2-Oxoglutarate + (2S)-2,4-diaminopentanedioate <=> L-Glutamate + 4-amino-2-oxo-pentanedioate (rxn41303, EC 2.6.1.8)
- H2O + gamma-glutamyl cysteine peptide <=> L-Glutamate + S-trans-1-propenyl-L-cysteine (rxn41440, EC 3.4.11.7)
- 2 H2O + THF-GLU-N <=> 2 L-Glutamate + Tetrahydrofolate (rxn41933, EC 3.4.19.9)
- (nothing) => L-Glutamate (rxn42156, EC 5.1.1.3)
- H2O + Tubulins <=> L-Glutamate + Peptides-holder (rxn42492, EC 3.4.17.21)
- H2O + (E)-1-(glutathion-S-yl)-N-hydroxy-2-(4-hydroxyphenyl)ethan-1-imine <=> L-Glutamate + (E)-1-(L-cysteinylglycin-S-yl)-N-hydroxy-2-(4-hydroxyphenyl)ethan-1-imine (rxn42649)
- H2O + N-glutamylanilide diol <=> L-Glutamate + 1-aminocyclohexa-3,5-diene-1,2-diol (rxn42760, EC 3.5.1.123)
- 2 H2O + methanofuran b => 2 L-Glutamate + 4-[N-gamma-L-glutamyl-)-p-(beta-aminoethyl)phenoxy-methyl]-2-(aminomethyl)furan (rxn42902)
- 2-Oxoglutarate + LysW-L-ornithine <=> L-Glutamate + LysW-L-glutamate-5-semialdehyde (rxn43092)
- H2O + S-(hercyn-2-yl)-gamma-L-glutamyl-L-cysteine S-oxide <=> L-Glutamate + S-(hercyn-2-yl)-L-cysteine S-oxide (rxn43215, EC 3.5.1.118)
- H2O + ATP + L-Glutamine + cob(II)yrinate c-monoamide <=> ADP + Phosphate + L-Glutamate + Cob(II)yrinate diamide (rxn43414)
- H2O + CPD-19474 <=> L-Glutamate + CPD-19475 (rxn43515)
- 2-Oxoglutarate + (2S,3R)-4-(2-aminophenyl)-2-amino-3-hydroxy-4-oxobutanoate <=> L-Glutamate + (3R)-4-(2-aminophenyl)-3-hydroxy-2,4-dioxobutanoate (rxn43739)
- 2-Oxoglutarate + 3-Aminobutanoyl-CoA <=> L-Glutamate + Acetoacetyl-CoA (rxn43849, EC 2.6.1.111)
- 2 L-Glutamate [outside] + 2 H+ [outside] <=> 2 L-Glutamate [inside] + 2 H+ [inside] (rxn43863)
- H2O + 3-(glutathion-S-yl)-(3-methyl)butanol <=> L-Glutamate + 3-methylbutanol-cysteinylglycine (rxn44226)
- H2O + gamma-L-glutamyl-[(S)-allyl]-L-cysteine <=> L-Glutamate + S-Allyl-L-cysteine (rxn44425)
- H2O + 3-(glutathion-S-yl)-3-methylhexan-1-ol <=> L-Glutamate + 3-methyl-3-sulfanylhexan-1-ol-[Cys-Gly] conjugate (rxn44650)
- H2O + L-glutamine phosphate <=> L-Glutamate + Phosphoramidate (rxn44686)
- 2-Oxoglutarate + L-Lysine <=> L-Glutamate + 2-Oxo-6-aminocaproate (rxn44879)
- 6 H2O + methanofuran d => 6 L-Glutamate + 4-[N-gamma-L-glutamyl-)-p-(beta-aminoethyl)phenoxy-methyl]-2-(aminomethyl)furan (rxn45023)
- H2O + N-glutamylanilide <=> L-Glutamate + H+ + Aniline (rxn45054)
- H2O + ATP + L-Glutamine + N3-fumaramoyl-L-2,3-diaminopropanoate <=> PPi + AMP + L-Glutamate + H+ + 3-{[(2E)-4-amino-4-oxobut-2-enoyl]amino}-L-alanine (rxn45084)
- H2O + indol-3-ylmethylisothiocyanate-glutathione <=> L-Glutamate + S-(indol-3-ylmethylisothiocyanyl)-L-cysteinylglycine (rxn45831)
- ADP + Phosphate + L-Glutamate5-semialdehyde => ATP + NADPH + L-Glutamate + H+ (rxn45871)
- H2O + 2-amino-4-({1-[(carboxymethyl)carbamoyl]-2-{[cyano(1H-indol-3-yl)methyl]sulfanyl}ethyl}carbamoyl)butanoic acid <=> L-Glutamate + 2-amino-4-[(1-carboxy-2-{[cyano(1H-indol-3-yl)methyl]sulfanyl}ethyl)carbamoyl]butanoic acid (rxn45964)
- 2-Oxoglutarate + (2S,3S)-2-amino-3-phenylbutanoate <=> L-Glutamate + (3S)-2-Oxo-3-phenylbutanoate (rxn46324, EC 2.6.1.107)
- H2O + Proteins-with-N-Terminal-L-Glutamate <=> L-Glutamate + N-Terminal amino acid (rxn46376)
- 2-Oxoglutarate + dTDP-3-amino-4-dehydro-2,3,6-trideoxy-beta-L-glucose <=> L-Glutamate + dTDP-3,4-dioxo-2,6-dideoxy-L-glucose (rxn46489)
- H2O + indol-3-ylmethylisothiocyanate-[gamma-Glu-Cys} <=> L-Glutamate + indol-3-ylmethylisothiocyanate-L-cysteine (rxn46594)
- H2O + (glutathion-S-yl)-bimane <=> L-Glutamate + S-bimane-L-cysteinylglycine (rxn46659)
- H2O + 3-(glutathion-S-yl)-hexan-1-ol <=> L-Glutamate + 3-sulfanylhexan-1-ol-[CysGly] conjugate (rxn47031)
- H2O + S-Methyl GSH <=> L-Glutamate + S-methyl-L-cysteinylglycine (rxn47149)
- 2-Oxoglutarate + UDP-2-acetamido-4-amino-2,4,6-trideoxy-alpha-D-galactose <=> L-Glutamate + UDP-2-acetamido-2,6-dideoxy-alpha-D-xylo-4-hexulose (rxn47159)
- 2-Oxoglutarate + dTDP-3-amino-2,3,6-trideoxy-D-threo-hexopyranos-4-ulose <=> L-Glutamate + dTDP-3,4-dioxo-2,6-dideoxy-D-glucose (rxn47370)
- L-Glutamine + N-acetyl-L-glutaminyl-L-glutamine <=> L-Glutamate + (2S)-2-[[(2S)-2-acetamido-5-amino-5-oxopentanoyl]amino]pentanediamide (rxn47564)
- 2-Oxoglutarate + 2-hydroxy-4-amino butylate <=> L-Glutamate + 2-hydroxy-4-oxobutanoate (rxn47870)
- 2-Oxoglutarate + UDP-2-amino-4-acetamido-2,4,6-trideoxy-beta-L-idopyranose <=> L-Glutamate + UDP-2-acetamido-2,6-dideoxy-beta-L-arabino-hexos-4-ulose (rxn48067)
- 2 H2O + 2 ATP + 2 L-Glutamine + pyrrocorphinate <=> 2 ADP + 2 Phosphate + 2 L-Glutamate + 2 H+ + dihydrocorphinate (rxn48136, EC 6.3.5.12)
- 2-Oxoglutarate + UDP-4-amino-D-fucose <=> L-Glutamate + UDP-4-oxo-6-deoxy-D-glucose (rxn48228)
- H2O + methylmercury-S-glutatione <=> L-Glutamate + S-(methylmercury)-L-cysteinylglycine (rxn48249)
- H2O + gamma-L-glutamyl-(S)-methyl-L-cysteine <=> L-Glutamate + Cysteine, S-methyl- (rxn48510)
- 2 H2O + 2 ATP + 2 L-Glutamine + hydrogenobyrinate <=> 2 ADP + 2 Phosphate + 2 L-Glutamate + 2 H+ + hydrogenobyrinate a,c-diamide (rxn48762)
- H2O + H+ + N-Acyl-D-glutamate <=> L-Glutamate + Carboxylic acid (rxn49147)
- 2-Oxoglutarate + L-Amino acid <=> L-Glutamate + 2-Oxo acid (rxn49148)
- 2-Oxoglutarate + an alkane-alpha,omega-diamine <=> L-Glutamate + an omega-aminoaldehyde (rxn49195)
- 2-Oxoglutarate + dTDP-4-amino-4,6-dideoxy-D-glucose <=> L-Glutamate + dTDP-4-oxo-6-deoxy-D-glucose (rxn49255)
- H2O + N-Methyl-L-glutamate + Sulfur-Acceptors <=> L-Glutamate + Formaldehyde + 2 H+ + Donor-H2 (rxn49488)
- H2O + N-(4-aminobenzoyl)-L-glutamate <=> L-Glutamate + ABEE (rxn50397)
- 2-Oxoglutarate + [amino-group carrier protein]-C-terminal-gamma-(L-lysyl)-L-glutamate <=> L-Glutamate + [amino-group carrier protein]-C-terminal-N-(1-carboxy-5-oxopentan-1-yl)-L-glutamine (rxn51465)
- 2-Oxoglutarate + D-beta-Phenylalanine <=> L-Glutamate + Benzoyl acetate (rxn52444)
- 2-Oxoglutarate + L-3-Aminobutyryl-CoA <=> L-Glutamate + Acetoacetyl-CoA (rxn53047)
- H2O + N-(9Z-octadecenoyl)-L-glutamate <=> L-Glutamate + Oleate (rxn53154)
- 2-Oxoglutarate + L-Asparagine <=> L-Glutamate + 2-Oxosuccinamate (rxn53329)
- 2-Oxoglutarate + [amino-group carrier protein]-C-terminal-gamma-(L-ornithyl)-L-glutamate <=> L-Glutamate + [amino-group carrier protein]-C-terminal-gamma-(L-glutamyl-5-semialdehyde)-L-glutamate (rxn53347)
- H2O + an S-[(1E)-1-(hydroxyimino)-omega-(methylsulfanyl)alkyl]-L-glutathione <=> L-Glutamate + an S-[(1E)-1-(hydroxyimino)-omega-(methylsulfanyl)alkyl]-L-cysteinylglycine (rxn53356)
- H2O + (E)-1-(glutathione-S-yl)-2-(1H-indol-3-yl)acetohydroximate <=> L-Glutamate + (E)-1-(glycyl-L-cystein-S-yl)-2-(1H-indol-3-yl)acetohydroximate (rxn53357)